eupatolide synthase
Rhea reaction RHEA:57972

Enzyme classification: EC 1.14.14.169, eupatolide synthase
Equation: 8beta-hydroxygermacra-1(10),4,11(13)-trien-12-oate + reduced [NADPH--hemoprotein reductase] + O2 = eupatolide + oxidized [NADPH--hemoprotein reductase] + 2 H2O
Left side:
- 8beta-hydroxygermacra-1(10),4,11(13)-trien-12-oate [8β-hydroxygermacra-1(10),4,11(13)-trien-12-oate]: CHEBI:142464; formula C15H21O3, charge -1; SMILES C=C(C(=O)[O-])[C@H]1C/C=C(\C)CC/C=C(\C)C[C@H]1O
- reduced [NADPH--hemoprotein reductase]: GENERIC:11964; reactive part FMNH2 (CHEBI:57618)
- O2 [dioxygen]: CHEBI:15379; formula O2, charge 0; SMILES O=O
Right side:
- eupatolide: CHEBI:4935; formula C15H20O3, charge 0; SMILES C=C1C(=O)O[C@@H]2/C=C(\C)CC/C=C(\C)C[C@@H](O)[C@@H]12
- oxidized [NADPH--hemoprotein reductase]: GENERIC:11965; reactive part FMN (CHEBI:58210)
- 2 x H2O [water]: CHEBI:15377; formula H2O, charge 0; SMILES O
Reaction SMILES (left to right): C=C(C(=O)[O-])[C@H]1C/C=C(\C)CC/C=C(\C)C[C@H]1O.CC1=C(C)C=C2C(=C1)NC1=C(NC(=O)NC1=O)N2C[C@H](O)[C@H](O)[C@H](O)COP(=O)([O-])[O-].O=O>>[H][C@@]12/C=C(\C)CC/C=C(\C)C[C@@H](O)[C@@]1([H])C(=C)C(=O)O2.CC1=C(C)C=C2C(=C1)/N=C1/C(=O)[N-]C(=O)N=C1N2C[C@H](O)[C@H](O)[C@H](O)COP(=O)([O-])[O-].[H]O[H].[H]O[H]
Status: approved, chemically balanced.
Gene Ontology function: GO:0106244 eupatolide synthase activity
Cross-references: MetaCyc RXN-20054
Comment: Multi-step reaction: RHEA:58016 + RHEA:58020

Enzymes curated in Swiss-Prot (1 proteins, 1 organisms):
- Helianthus annuus (Common sunflower): CYP71DD6, Eupatolide synthase (F8S1H8; physiological direction left-to-right; experimental; PMID:29758164)

Literature: PMID:29758164
